Pathway: molybdopterin biosynthesis
Organism: Clostridium botulinum (strain Eklund 17B / Type B)

Class: Cofactor biosynthesis

Member: Cyclic pyranopterin monophosphate synthase, gene moaC (CLL_A1164), UniProt B2THM0, EC 4.6.1.17
  (8S)-3',8-cyclo-7,8-dihydroguanosine 5'-triphosphate = cyclic pyranopterin phosphate + diphosphate [RHEA:49580]
  Evidence for the pathway: by sequence model
